Reaction: alpha-D-paratopyranose (MNXM1369391) [side 1] = alpha-D-paratopyranose (MNXM1369391) [side 2]
Mass and charge balanced. Transport between compartments.

The same reaction in each source database:
- ModelSEED: 3,6-dideoxy-D-ribo-hexose [outside] = 3,6-dideoxy-D-ribo-hexose [inside]

Names: TRANS-RXNAVI-26433.ce.brachyexp.CPD-9399_CPD-9399

Source identifiers: ModelSEED rxn29444
MetaNetX MNXR178776
